CDK6: pathway-derived functional interactions
Reactome functional interaction network. Organism: Homo sapiens.

- CDK6 acts on [activation] SUV39H1.
- CDK6 acts on [catalysis] E2F4, E2F5, RBL1, RBL2.
- CDK6 acts on and is acted on by [activation, same complex, same reaction, shared input] CDKN2A.
- CDK6 inhibits (-) and is acted on by [activation, inhibition, same complex, shared input] CDKN1A, CDKN1B.
- CDK6 is acted on by [catalysis] CCNH, CDK7, MNAT1.
- CDK6 is acted on by [expression control] CTCF, EP300, SMAD6.
- CDK6 is functionally linked, without direction, to [activation, catalysis, inhibition] RB1, TFDP1.
- CDK6 is functionally linked, without direction, to [activation, inhibition] E2F1, E2F2, E2F3, HDAC1.
- CDK6 is functionally linked, without direction, to [catalysis, inhibition] TFDP2.
- CDK6 is functionally linked, without direction, to [same complex, same reaction, shared input] CDKN2B, CDKN2C, CDKN2D.
- CDK6 is functionally linked, without direction, to [same complex, same reaction] CCND2, CCND3.
- CDK6 is functionally linked, without direction, to [same complex, shared input] CBFB, MYB, RUNX1, SFN.
- CDK6 is functionally linked, without direction, to [same reaction, shared input] CDK4.
- CDK6 is functionally linked, without direction, to [same reaction] CCNE1, CCNE2, CDK2.
- CDK6 is inhibited by (-) [activation, inhibition, same complex, same reaction, shared input] CCND1.
- CDK6 is inhibited by (-) [inhibition, same complex, shared input] AR.